CDC40 (cell division cycle 40 homolog (S. cerevisiae))
Signalling relations curated in SPIKE. Organism: Homo sapiens.

Member of: Spliceosomal A Complex (complex); Ligated exon containing complex (complex); 3' end cleaved, ligated exon containing complex (complex); Spliceosomal active C complex with lariat containi (complex)